Organism: Aspergillus aculeatus (strain ATCC 16872 / CBS 172.66 / WB 5094)

Member: FAD-dependent monooxygenase AacuC, gene AacuC, UniProt A0A1L9WLG2, EC 1.-.-.-
  Cofactors: FAD
  Function: FAD-dependent monooxygenase; part of the gene cluster that mediates the biosynthesis of the tetrahydroxanthone dimer secalonic acid D (PubMed:30996871, PubMed:33891392). The pathway begins with the synthesis of atrochrysone thioester by the polyketide synthase AacuL (Probable). The atrochrysone carboxyl ACP thioesterase AacuM then breaks the thioester bond and releases the atrochrysone carboxylic acid from AacuL (Probable). Atrochrysone carboxylic acid is decarboxylated by the decarboxylase AacuI, and oxidized by the anthrone oxygenase AacuG to yield emodin (Probable). Emodin is then reduced to emodin hydroquinone by a yet unidentified oxidoreductase (Probable). A-ring reduction by the short chain dehydrogenase AacuN, dehydration by the scytalone dehydratase-like protein AacuK and probable spontaneous re-oxidation, results in overall deoxygenation to chrysophanol (PubMed:33891392). Baeyer-Villiger oxidation by the Baeyer-Villiger monooxygenase (BVMO) AacuH then yields monodictyphenone (PubMed:33891392). Monodictyphenone is transformed into compounds with the tetrahydroxanthone skeleton via methylesterification by the methyltransferase AacuQ, followed by the action of the flavin-dependent monooxygenase AacuC, the isomerase AacuP, and the short chain dehydrogenase/reductase AacuF or AacuD (PubMed:33891392). AacuF and AacuD should accept the same compound as a substrate but perform the ketoreduction with a different stereoselectivity, thus yielding blennolides B and A, respectively (PubMed:33891392). In the final step of the biosynthesis, the cytochrome P450 monooxygenase AacuE accepts blennolide B and/or blennolide A to conduct the dimerization reaction to furnish the tetrahydroxanthone dimers, secalonic acids D, B, and F (PubMed:33891392).
  Evidence for the pathway: curator inference (PMID:30996871)
Member: Short chain dehydrogenase/reductase AacuD, gene AacuD, UniProt A0A1L9WLF6, EC 1.1.1.-
  Function: Short chain dehydrogenase/reductase; part of the gene cluster that mediates the biosynthesis of the tetrahydroxanthone dimer secalonic acid D (PubMed:30996871, PubMed:33891392). The pathway begins with the synthesis of atrochrysone thioester by the polyketide synthase AacuL (Probable). The atrochrysone carboxyl ACP thioesterase AacuM then breaks the thioester bond and releases the atrochrysone carboxylic acid from AacuL (Probable). Atrochrysone carboxylic acid is decarboxylated by the decarboxylase AacuI, and oxidized by the anthrone oxygenase AacuG to yield emodin (Probable). Emodin is then reduced to emodin hydroquinone by a yet unidentified oxidoreductase (Probable). A-ring reduction by the short chain dehydrogenase AacuN, dehydration by the scytalone dehydratase-like protein AacuK and probable spontaneous re-oxidation, results in overall deoxygenation to chrysophanol (PubMed:33891392). Baeyer-Villiger oxidation by the Baeyer-Villiger monooxygenase (BVMO) AacuH then yields monodictyphenone (PubMed:33891392). Monodictyphenone is transformed into compounds with the tetrahydroxanthone skeleton via methylesterification by the methyltransferase AacuQ, followed by the action of the flavin-dependent monooxygenase AacuC, the isomerase AacuP, and the short chain dehydrogenase/reductase AacuF or AacuD (PubMed:33891392). AacuF and AacuD should accept the same compound as a substrate but perform the ketoreduction with a different stereoselectivity, thus yielding blennolides B and A, respectively (PubMed:33891392). In the final step of the biosynthesis, the cytochrome P450 monooxygenase AacuE accepts blennolide B and/or blennolide A to conduct the dimerization reaction to furnish the tetrahydroxanthone dimers, secalonic acids D, B, and F (PubMed:33891392).
  Evidence for the pathway: curator inference (PMID:30996871)
Member: Cytochrome P450 monooxygenase AacuE, gene AacuE, UniProt A0A1L9WLE2, EC 1.14.13.-
  Cofactors: heme
  Location: Membrane; Single-pass membrane protein
  Function: Cytochrome P450 monooxygenase; part of the gene cluster that mediates the biosynthesis of the tetrahydroxanthone dimer secalonic acid D (PubMed:30996871, PubMed:33891392). The pathway begins with the synthesis of atrochrysone thioester by the polyketide synthase AacuL (Probable). The atrochrysone carboxyl ACP thioesterase AacuM then breaks the thioester bond and releases the atrochrysone carboxylic acid from AacuL (Probable). Atrochrysone carboxylic acid is decarboxylated by the decarboxylase AacuI, and oxidized by the anthrone oxygenase AacuG to yield emodin (Probable). Emodin is then reduced to emodin hydroquinone by a yet unidentified oxidoreductase (Probable). A-ring reduction by the short chain dehydrogenase AacuN, dehydration by the scytalone dehydratase-like protein AacuK and probable spontaneous re-oxidation, results in overall deoxygenation to chrysophanol (PubMed:33891392). Baeyer-Villiger oxidation by the Baeyer-Villiger monooxygenase (BVMO) AacuH then yields monodictyphenone (PubMed:33891392). Monodictyphenone is transformed into compounds with the tetrahydroxanthone skeleton via methylesterification by the methyltransferase AacuQ, followed by the action of the flavin-dependent monooxygenase AacuC, the isomerase AacuP, and the short chain dehydrogenase/reductase AacuF or AacuD (PubMed:33891392). AacuF and AacuD should accept the same compound as a substrate but perform the ketoreduction with a different stereoselectivity, thus yielding blennolides B and A, respectively (PubMed:33891392). In the final step of the biosynthesis, the cytochrome P450 monooxygenase AacuE accepts blennolide B and/or blennolide A to conduct the dimerization reaction to furnish the tetrahydroxanthone dimers, secalonic acids D, B, and F (PubMed:33891392).
  Evidence for the pathway: curator inference (PMID:30996871)
Member: Short-chain dehydrogenase/reductase AacuF, gene AacuF, UniProt A0A1L9WLE6, EC 1.1.1.-
  Function: Short-chain dehydrogenase/reductase; part of the gene cluster that mediates the biosynthesis of the tetrahydroxanthone dimer secalonic acid D (PubMed:30996871, PubMed:33891392). The pathway begins with the synthesis of atrochrysone thioester by the polyketide synthase AacuL (Probable). The atrochrysone carboxyl ACP thioesterase AacuM then breaks the thioester bond and releases the atrochrysone carboxylic acid from AacuL (Probable). Atrochrysone carboxylic acid is decarboxylated by the decarboxylase AacuI, and oxidized by the anthrone oxygenase AacuG to yield emodin (Probable). Emodin is then reduced to emodin hydroquinone by a yet unidentified oxidoreductase (Probable). A-ring reduction by the short chain dehydrogenase AacuN, dehydration by the scytalone dehydratase-like protein AacuK and probable spontaneous re-oxidation, results in overall deoxygenation to chrysophanol (PubMed:33891392). Baeyer-Villiger oxidation by the Baeyer-Villiger monooxygenase (BVMO) AacuH then yields monodictyphenone (PubMed:33891392). Monodictyphenone is transformed into compounds with the tetrahydroxanthone skeleton via methylesterification by the methyltransferase AacuQ, followed by the action of the flavin-dependent monooxygenase AacuC, the isomerase AacuP, and the short chain dehydrogenase/reductase AacuF or AacuD (PubMed:33891392). AacuF and AacuD should accept the same compound as a substrate but perform the ketoreduction with a different stereoselectivity, thus yielding blennolides B and A, respectively (PubMed:33891392). In the final step of the biosynthesis, the cytochrome P450 monooxygenase AacuE accepts blennolide B and/or blennolide A to conduct the dimerization reaction to furnish the tetrahydroxanthone dimers, secalonic acids D, B, and F (PubMed:33891392).
  Evidence for the pathway: experimental (PMID:33891392)
Member: Anthrone oxygenase AacuG, gene AacuG, UniProt P0DUR6, EC 1.10.3.-
  emodin anthrone + O2 => emodin + H2O + H(+) [RHEA:64268]
  Location: Membrane; Multi-pass membrane protein
  Function: Anthrone oxygenase; part of the gene cluster that mediates the biosynthesis of the tetrahydroxanthone dimer secalonic acid D (PubMed:30996871, PubMed:33891392). The pathway begins with the synthesis of atrochrysone thioester by the polyketide synthase AacuL (Probable). The atrochrysone carboxyl ACP thioesterase AacuM then breaks the thioester bond and releases the atrochrysone carboxylic acid from AacuL (Probable). Atrochrysone carboxylic acid is decarboxylated by the decarboxylase AacuI, and oxidized by the anthrone oxygenase AacuG to yield emodin (Probable). Emodin is then reduced to emodin hydroquinone by a yet unidentified oxidoreductase (Probable). A-ring reduction by the short chain dehydrogenase AacuN, dehydration by the scytalone dehydratase-like protein AacuK and probable spontaneous re-oxidation, results in overall deoxygenation to chrysophanol (PubMed:33891392). Baeyer-Villiger oxidation by the Baeyer-Villiger monooxygenase (BVMO) AacuH then yields monodictyphenone (PubMed:33891392). Monodictyphenone is transformed into compounds with the tetrahydroxanthone skeleton via methylesterification by the methyltransferase AacuQ, followed by the action of the flavin-dependent monooxygenase AacuC, the isomerase AacuP, and the short chain dehydrogenase/reductase AacuF or AacuD (PubMed:33891392). AacuF and AacuD should accept the same compound as a substrate but perform the ketoreduction with a different stereoselectivity, thus yielding blennolides B and A, respectively (PubMed:33891392). In the final step of the biosynthesis, the cytochrome P450 monooxygenase AacuE accepts blennolide B and/or blennolide A to conduct the dimerization reaction to furnish the tetrahydroxanthone dimers, secalonic acids D, B, and F (PubMed:33891392).
  Evidence for the pathway: experimental (PMID:30996871)
Member: Baeyer-Villiger monooxygenase AacuH, gene AacuH, UniProt A0A1L9WLI9, EC 1.-.-.-
  Function: Baeyer-Villiger monooxygenase; part of the gene cluster that mediates the biosynthesis of the tetrahydroxanthone dimer secalonic acid D (PubMed:30996871, PubMed:33891392). The pathway begins with the synthesis of atrochrysone thioester by the polyketide synthase AacuL (Probable). The atrochrysone carboxyl ACP thioesterase AacuM then breaks the thioester bond and releases the atrochrysone carboxylic acid from AacuL (Probable). Atrochrysone carboxylic acid is decarboxylated by the decarboxylase AacuI, and oxidized by the anthrone oxygenase AacuG to yield emodin (Probable). Emodin is then reduced to emodin hydroquinone by a yet unidentified oxidoreductase (Probable). A-ring reduction by the short chain dehydrogenase AacuN, dehydration by the scytalone dehydratase-like protein AacuK and probable spontaneous re-oxidation, results in overall deoxygenation to chrysophanol (PubMed:33891392). Baeyer-Villiger oxidation by the Baeyer-Villiger monooxygenase (BVMO) AacuH then yields monodictyphenone (PubMed:33891392). Monodictyphenone is transformed into compounds with the tetrahydroxanthone skeleton via methylesterification by the methyltransferase AacuQ, followed by the action of the flavin-dependent monooxygenase AacuC, the isomerase AacuP, and the short chain dehydrogenase/reductase AacuF or AacuD (PubMed:33891392). AacuF and AacuD should accept the same compound as a substrate but perform the ketoreduction with a different stereoselectivity, thus yielding blennolides B and A, respectively (PubMed:33891392). In the final step of the biosynthesis, the cytochrome P450 monooxygenase AacuE accepts blennolide B and/or blennolide A to conduct the dimerization reaction to furnish the tetrahydroxanthone dimers, secalonic acids D, B, and F (PubMed:33891392).
  Evidence for the pathway: experimental (PMID:30996871)
Member: Decarboxylase AacuI, gene AacuI, UniProt P0DUR5, EC 4.1.1.-
  (3R)-atrochrysone 2-carboxylate + H(+) => (3R)-atrochrysone + CO2 [RHEA:64264]
  Function: Decarboxylase; part of the gene cluster that mediates the biosynthesis of the tetrahydroxanthone dimer secalonic acid D (PubMed:30996871, PubMed:33891392). The pathway begins with the synthesis of atrochrysone thioester by the polyketide synthase AacuL (Probable). The atrochrysone carboxyl ACP thioesterase AacuM then breaks the thioester bond and releases the atrochrysone carboxylic acid from AacuL (Probable). Atrochrysone carboxylic acid is decarboxylated by the decarboxylase AacuI, and oxidized by the anthrone oxygenase AacuG to yield emodin (Probable). Emodin is then reduced to emodin hydroquinone by a yet unidentified oxidoreductase (Probable). A-ring reduction by the short chain dehydrogenase AacuN, dehydration by the scytalone dehydratase-like protein AacuK and probable spontaneous re-oxidation, results in overall deoxygenation to chrysophanol (PubMed:33891392). Baeyer-Villiger oxidation by the Baeyer-Villiger monooxygenase (BVMO) AacuH then yields monodictyphenone (PubMed:33891392). Monodictyphenone is transformed into compounds with the tetrahydroxanthone skeleton via methylesterification by the methyltransferase AacuQ, followed by the action of the flavin-dependent monooxygenase AacuC, the isomerase AacuP, and the short chain dehydrogenase/reductase AacuF or AacuD (PubMed:33891392). AacuF and AacuD should accept the same compound as a substrate but perform the ketoreduction with a different stereoselectivity, thus yielding blennolides B and A, respectively (PubMed:33891392). In the final step of the biosynthesis, the cytochrome P450 monooxygenase AacuE accepts blennolide B and/or blennolide A to conduct the dimerization reaction to furnish the tetrahydroxanthone dimers, secalonic acids D, B, and F (PubMed:33891392).
  Evidence for the pathway: experimental (PMID:30996871)
Member: Scytalone dehydratase-like protein AacuK, gene AacuK, UniProt A0A1L9WLL5, EC 4.2.1.-
  Function: Scytalone dehydratase-like protein; part of the gene cluster that mediates the biosynthesis of the tetrahydroxanthone dimer secalonic acid D (PubMed:30996871, PubMed:33891392). The pathway begins with the synthesis of atrochrysone thioester by the polyketide synthase AacuL (Probable). The atrochrysone carboxyl ACP thioesterase AacuM then breaks the thioester bond and releases the atrochrysone carboxylic acid from AacuL (Probable). Atrochrysone carboxylic acid is decarboxylated by the decarboxylase AacuI, and oxidized by the anthrone oxygenase AacuG to yield emodin (Probable). Emodin is then reduced to emodin hydroquinone by a yet unidentified oxidoreductase (Probable). A-ring reduction by the short chain dehydrogenase AacuN, dehydration by the scytalone dehydratase-like protein AacuK and probable spontaneous re-oxidation, results in overall deoxygenation to chrysophanol (PubMed:33891392). Baeyer-Villiger oxidation by the Baeyer-Villiger monooxygenase (BVMO) AacuH then yields monodictyphenone (PubMed:33891392). Monodictyphenone is transformed into compounds with the tetrahydroxanthone skeleton via methylesterification by the methyltransferase AacuQ, followed by the action of the flavin-dependent monooxygenase AacuC, the isomerase AacuP, and the short chain dehydrogenase/reductase AacuF or AacuD (PubMed:33891392). AacuF and AacuD should accept the same compound as a substrate but perform the ketoreduction with a different stereoselectivity, thus yielding blennolides B and A, respectively (PubMed:33891392). In the final step of the biosynthesis, the cytochrome P450 monooxygenase AacuE accepts blennolide B and/or blennolide A to conduct the dimerization reaction to furnish the tetrahydroxanthone dimers, secalonic acids D, B, and F (PubMed:33891392).
  Evidence for the pathway: experimental (PMID:30996871)
Member: Atrochrysone carboxylic acid synthase AacuL, gene AacuL, UniProt A0A1L9WLD9, EC 2.3.1.-
  holo-[ACP] + 8 malonyl-CoA + 8 H(+) => (3R)-atrochrysone 2-carbonyl-[ACP] + 8 CO2 + 8 CoA + 2 H2O [RHEA:64232]
  Evidence for the pathway: experimental (PMID:30996871)
Member: Atrochrysone carboxyl ACP thioesterase AacuM, gene AacuM, UniProt A0A1L9WLF1, EC 3.1.2.-
  (3R)-atrochrysone 2-carbonyl-[ACP] + H2O => (3R)-atrochrysone 2-carboxylate + holo-[ACP] + H(+) [RHEA:64236]
  Cofactors: Zn(2+)
  Evidence for the pathway: curator inference (PMID:30996871)
Member: Short chain dehydrogenase/reductase AacuN, gene AacuN, UniProt A0A1L9WLH9, EC 1.3.1.-
  3,8,9,10-tetrahydroxy-6-methyl-1,4-dihydroanthracen-1-one + NADPH + H(+) => (3R)-3,8,9,10-tetrahydroxy-6-methyl-1,2,3,4-tetrahydroanthracen-1-one + NADP(+) [RHEA:64292]
  Evidence for the pathway: curator inference (PMID:33891392)
Member: Monooxygenase AacuO, gene AacuO, UniProt A0A1L9WLD2, EC 1.-.-.-
  Function: Monooxygenase; part of the gene cluster that mediates the biosynthesis of the tetrahydroxanthone dimer secalonic acid D (PubMed:30996871, PubMed:33891392). The pathway begins with the synthesis of atrochrysone thioester by the polyketide synthase AacuL (Probable). The atrochrysone carboxyl ACP thioesterase AacuM then breaks the thioester bond and releases the atrochrysone carboxylic acid from AacuL (Probable). Atrochrysone carboxylic acid is decarboxylated by the decarboxylase AacuI, and oxidized by the anthrone oxygenase AacuG to yield emodin (Probable). Emodin is then reduced to emodin hydroquinone by a yet unidentified oxidoreductase (Probable). A-ring reduction by the short chain dehydrogenase AacuN, dehydration by the scytalone dehydratase-like protein AacuK and probable spontaneous re-oxidation, results in overall deoxygenation to chrysophanol (PubMed:33891392). Baeyer-Villiger oxidation by the Baeyer-Villiger monooxygenase (BVMO) AacuH then yields monodictyphenone (PubMed:33891392). Monodictyphenone is transformed into compounds with the tetrahydroxanthone skeleton via methylesterification by the methyltransferase AacuQ, followed by the action of the flavin-dependent monooxygenase AacuC, the isomerase AacuP, and the short chain dehydrogenase/reductase AacuF or AacuD (PubMed:33891392). AacuF and AacuD should accept the same compound as a substrate but perform the ketoreduction with a different stereoselectivity, thus yielding blennolides B and A, respectively (PubMed:33891392). In the final step of the biosynthesis, the cytochrome P450 monooxygenase AacuE accepts blennolide B and/or blennolide A to conduct the dimerization reaction to furnish the tetrahydroxanthone dimers, secalonic acids D, B, and F (PubMed:33891392).
  Evidence for the pathway: curator inference (PMID:30996871)
Member: Monooxygenase AacuP, gene AacuP, UniProt A0A1L9WLD7, EC 1.-.-.-
  Function: Monooxygenase; part of the gene cluster that mediates the biosynthesis of the tetrahydroxanthone dimer secalonic acid D (PubMed:30996871, PubMed:33891392). The pathway begins with the synthesis of atrochrysone thioester by the polyketide synthase AacuL (Probable). The atrochrysone carboxyl ACP thioesterase AacuM then breaks the thioester bond and releases the atrochrysone carboxylic acid from AacuL (Probable). Atrochrysone carboxylic acid is decarboxylated by the decarboxylase AacuI, and oxidized by the anthrone oxygenase AacuG to yield emodin (Probable). Emodin is then reduced to emodin hydroquinone by a yet unidentified oxidoreductase (Probable). A-ring reduction by the short chain dehydrogenase AacuN, dehydration by the scytalone dehydratase-like protein AacuK and probable spontaneous re-oxidation, results in overall deoxygenation to chrysophanol (PubMed:33891392). Baeyer-Villiger oxidation by the Baeyer-Villiger monooxygenase (BVMO) AacuH then yields monodictyphenone (PubMed:33891392). Monodictyphenone is transformed into compounds with the tetrahydroxanthone skeleton via methylesterification by the methyltransferase AacuQ, followed by the action of the flavin-dependent monooxygenase AacuC, the isomerase AacuP, and the short chain dehydrogenase/reductase AacuF or AacuD (PubMed:33891392). AacuF and AacuD should accept the same compound as a substrate but perform the ketoreduction with a different stereoselectivity, thus yielding blennolides B and A, respectively (PubMed:33891392). In the final step of the biosynthesis, the cytochrome P450 monooxygenase AacuE accepts blennolide B and/or blennolide A to conduct the dimerization reaction to furnish the tetrahydroxanthone dimers, secalonic acids D, B, and F (PubMed:33891392).
  Evidence for the pathway: curator inference (PMID:30996871)
Member: Methyltransferase AacuQ, gene AacuQ, UniProt A0A1L9WLD6, EC 2.1.1.-
  Function: Methyltransferase; part of the gene cluster that mediates the biosynthesis of the tetrahydroxanthone dimer secalonic acid D (PubMed:30996871, PubMed:33891392). The pathway begins with the synthesis of atrochrysone thioester by the polyketide synthase AacuL (Probable). The atrochrysone carboxyl ACP thioesterase AacuM then breaks the thioester bond and releases the atrochrysone carboxylic acid from AacuL (Probable). Atrochrysone carboxylic acid is decarboxylated by the decarboxylase AacuI, and oxidized by the anthrone oxygenase AacuG to yield emodin (Probable). Emodin is then reduced to emodin hydroquinone by a yet unidentified oxidoreductase (Probable). A-ring reduction by the short chain dehydrogenase AacuN, dehydration by the scytalone dehydratase-like protein AacuK and probable spontaneous re-oxidation, results in overall deoxygenation to chrysophanol (PubMed:33891392). Baeyer-Villiger oxidation by the Baeyer-Villiger monooxygenase (BVMO) AacuH then yields monodictyphenone (PubMed:33891392). Monodictyphenone is transformed into compounds with the tetrahydroxanthone skeleton via methylesterification by the methyltransferase AacuQ, followed by the action of the flavin-dependent monooxygenase AacuC, the isomerase AacuP, and the short chain dehydrogenase/reductase AacuF or AacuD (PubMed:33891392). AacuF and AacuD should accept the same compound as a substrate but perform the ketoreduction with a different stereoselectivity, thus yielding blennolides B and A, respectively (PubMed:33891392). In the final step of the biosynthesis, the cytochrome P450 monooxygenase AacuE accepts blennolide B and/or blennolide A to conduct the dimerization reaction to furnish the tetrahydroxanthone dimers, secalonic acids D, B, and F (PubMed:33891392).
  Evidence for the pathway: curator inference (PMID:30996871)
Member: Nonribosomal peptide synthetase aacA, gene aacA, UniProt A0A1L9X999, EC 6.3.2.-
  N-methyl-L-alanine + L-kynurenine + 2 ATP => aspkyncin + 2 AMP + 2 diphosphate + 2 H(+) [RHEA:86051] PMID:40137209
  Cofactors: pantetheine 4'-phosphate
  Evidence for the pathway: experimental (PMID:40137209)
Member: N-methyltransferase aacB, gene aacB, UniProt A0A1L9X985, EC 2.1.1.-
  L-alanine + S-adenosyl-L-methionine => N-methyl-L-alanine + S-adenosyl-L-homocysteine + H(+) [RHEA:86047] PMID:40137209
  Function: N-methyltransferase; part of the gene cluster that mediates the biosynthesis of the diketopiperazine (DKP) aspkyncin (PubMed:40137209). AacB mediates the synthesis of the unnatural amino acid N-methyl-L-alanine via methylation of L-alanine (PubMed:40137209). Aspkyncin is produced by the NRPS aacA via condensation of the two unusual amino-acids N-methyl-L-alanine and L-kynurenine (L-Kyn). N-methyl-L-alanine originates from the methylation of L-alanine by the methyltransferase aacB whereas L-kynurenine is produced by the indoleamine-2,3-dioxygenase (IDO) that catalyzes the ring-opening oxidation of L-Trp to form N-formyl-l-kynurenine, followed by subsequent hydrolysis to L-kynurenine (L-Kyn) through an endogenous L-kynurenine formamidase (Probable).
  Evidence for the pathway: experimental (PMID:40137209)
Member: Highly reducing polyketide synthase acrA, gene acrA, UniProt A0A1L9WQM9, EC 2.3.1.-
  Function: Highly reducing polyketide synthase; part of the cluster that mediates the biosynthesis of acurin A, a highly reduced polyketide coupled to a serine via a peptide bond (PubMed:32234543). The activities of the highly reducing polyketide synthase acrA and the nonribosomal peptide synthetase acrB are collectively responsible for the synthesis of the acurin A core structure with a heptaketide backbone produced by acrA covalently fused to a L-serine by acrB (PubMed:32234543). After the formation of the PK-NRP hybrid product, it is detached from acrB by reductive release to set up the formation of the lactam ring by aldol condensation (Probable). The hydrolyase acrC then catalyzes water loss to generate a double bond in the ring (Probable). This double bond is probably reduced, which is followed by three oxidations at C-22 to generate the carboxylic acid moiety, involving probably the FAD-binding monooxygenase acrE and the cytochrome P450 monooxygenases acrD and acrF (Probable). Finally, a last methylation step performed by the O-methyltransferase acrG leads to the production of acurin A (Probable).
  Evidence for the pathway: experimental (PMID:32234543)
Member: Nonribosomal peptide synthetase acrB, gene acrB, UniProt A0A1L9WR63, EC 6.3.2.-
  Function: Nonribosomal peptide synthetase; part of the cluster that mediates the biosynthesis of acurin A, a highly reduced polyketide coupled to a serine via a peptide bond (PubMed:32234543). The activities of the highly reducing polyketide synthase acrA and the nonribosomal peptide synthetase acrB are collectively responsible for the synthesis of the acurin A core structure with a heptaketide backbone produced by acrA covalently fused to a L-serine by acrB (PubMed:32234543). After the formation of the PK-NRP hybrid product, it is detached from acrB by reductive release to set up the formation of the lactam ring by aldol condensation (Probable). The hydrolyase acrC then catalyzes water loss to generate a double bond in the ring (Probable). This double bond is probably reduced, which is followed by three oxidations at C-22 to generate the carboxylic acid moiety, involving probably the FAD-binding monooxygenase acrE and the cytochrome P450 monooxygenases acrD and acrF (Probable). Finally, a last methylation step performed by the O-methyltransferase acrG leads to the production of acurin A (Probable).
  Evidence for the pathway: experimental (PMID:32234543)

Pathway: Secondary metabolite biosynthesis in Aspergillus aculeatus (strain ATCC 16872 / CBS 172.66 / WB 5094). (part 1 of 2)
